Dikicioglu2018 - Genome-scale metabolic model of Saccharomyces cerevisiae including comprehensive iron metabolism network (BioModels MODEL1709260000): Steroid biosynthesis
Organism: Saccharomyces cerevisiae S288C
9 reactions and 10 genes.
The model assigns no subsystems; reactions are grouped by the KEGG pathway of their KEGG reaction, so a group may be only a fragment of its pathway.

1. C-3 sterol keto reductase (4-methylzymosterol)
   3-dehydro-4-methylzymosterol + H+ + NADPH → 4alpha-methylzymosterol + NADP(+)  (cytoplasm)
   Genes: ERG27

2. C-s24 sterol reductase
   ergosta-5,7,22,24(28)-tetraen-3beta-ol + H+ + NADPH → ergosterol + NADP(+)  (endoplasmic reticulum)
   Genes: ERG4

3. lanosterol synthase
   (S)-2,3-epoxysqualene → lanosterol  (cytoplasm)
   Genes: ERG7

4. cytochrome P450 lanosterol 14-alpha-demethylase (NADP)
   2 H+ + lanosterol + 3 NADPH + 3 oxygen + 1e-14 heme a → 4,4-dimethyl-5alpha-cholesta-8,14,24-trien-3beta-ol + formate + 4 H2O + 3 NADP(+) + 1e-14 heme a  (cytoplasm)
   Genes: ERG11 and NCP1
   Evidence: PMID 10622712

5. C-14 sterol reductase
   4,4-dimethyl-5alpha-cholesta-8,14,24-trien-3beta-ol + H+ + NADPH → 14-demethyllanosterol + NADP(+)  (cytoplasm)
   Genes: ERG24

6. C-4 sterol methyl oxidase (4,4-dimethylzymosterol)
   14-demethyllanosterol + 3 H+ + 3 NADPH + 3 oxygen + 2e-14 ironIII → 4beta-methylzymosterol-4alpha-carboxylic acid + 4 H2O + 3 NADP(+) + 2e-14 ironIII  (cytoplasm)
   Genes: ERG25

7. S-adenosyl-methionine delta-24-sterol-c-methyltransferase
   S-adenosyl-L-methionine + zymosterol → fecosterol + H+ + S-adenosyl-L-homocysteine  (cytoplasm)
   Genes: ERG6

8. C-8 sterol isomerase
   fecosterol → episterol  (cytoplasm)
   Genes: ERG2

9. squalene epoxidase (NADP)
   H+ + NADPH + oxygen + squalene → (S)-2,3-epoxysqualene + H2O + NADP(+)  (endoplasmic reticulum)
   Genes: ERG1
   Evidence: PMID 10622712

Genes: ERG24, ERG27, ERG25, ERG2, ERG4, ERG11, NCP1, ERG7, ERG6, ERG1